Reaction: H2O + D-Galactosyl-N-acetyl-D-galactosaminyl-(N-acetylneuraminyl)-D-galactosyl-D-glucosylceramide <-> N-Acetylneuraminate + GA1 (SABIO-RK)

Homo sapiens: exo-alpha-sialidase (EC 3.2.1.18), NEU2 (Q9Y3R4). Source: Properties of recombinant human cytosolic sialidase HsNEU2. The enzyme hydrolyzes monomerically dispersed GM1 ganglioside molecules (PMID 14613940).
  D-Galactosyl-N-acetyl-D-galactosaminyl-(N-acetylneuraminyl)-D-galactosyl-D-glucosylceramide + H2O => GA1 + N-Acetylneuraminate; rate law Michaelis-Menten; recombinant; pH 5.6, 37 °C; Vmax 4.167e-10 mol s^-1 g^-1, concentration(unknown compound) 0.002 mg/ml, Km(D-Galactosyl-N-acetyl-D-galactosaminyl-(N-acetylneuraminyl)-D-galactosyl-D-glucosylceramide) 1e-08 M, concentration(D-Galactosyl-N-acetyl-D-galactosaminyl-(N-acetylneuraminyl)-D-galactosyl-D-glucosylceramide) 0 to 1.6e-07 M
  H2O + D-Galactosyl-N-acetyl-D-galactosaminyl-(N-acetylneuraminyl)-D-galactosyl-D-glucosylceramide => GA1 + N-Acetylneuraminate; rate law Michaelis-Menten; recombinant; pH 7, 37 °C; concentration(D-Galactosyl-N-acetyl-D-galactosaminyl-(N-acetylneuraminyl)-D-galactosyl-D-glucosylceramide) 0 to 1.6e-07 M, Vmax 4.167e-10 mol s^-1 g^-1, Km(D-Galactosyl-N-acetyl-D-galactosaminyl-(N-acetylneuraminyl)-D-galactosyl-D-glucosylceramide) 1e-08 M, concentration(unknown compound) 0.012 mg/ml
  D-Galactosyl-N-acetyl-D-galactosaminyl-(N-acetylneuraminyl)-D-galactosyl-D-glucosylceramide + H2O => GA1 + N-Acetylneuraminate; rate law Michaelis-Menten; recombinant; pH 7, 37 °C; Km(D-Galactosyl-N-acetyl-D-galactosaminyl-(N-acetylneuraminyl)-D-galactosyl-D-glucosylceramide) 1.5e-08 M, Vmax 1.2e-09 mol s^-1 g^-1, concentration(unknown compound) 0.012 mg/ml, concentration(D-Galactosyl-N-acetyl-D-galactosaminyl-(N-acetylneuraminyl)-D-galactosyl-D-glucosylceramide) 0 to 6.4e-08 M
  H2O + D-Galactosyl-N-acetyl-D-galactosaminyl-(N-acetylneuraminyl)-D-galactosyl-D-glucosylceramide => N-Acetylneuraminate + GA1; rate law Michaelis-Menten; recombinant; pH 5.6, 37 °C; concentration(unknown compound) 0.002 mg/ml, Km(D-Galactosyl-N-acetyl-D-galactosaminyl-(N-acetylneuraminyl)-D-galactosyl-D-glucosylceramide) 1.5e-08 M, Vmax 1.2e-09 mol s^-1 g^-1, concentration(D-Galactosyl-N-acetyl-D-galactosaminyl-(N-acetylneuraminyl)-D-galactosyl-D-glucosylceramide) 0 to 6.4e-08 M